# TC 4: Group Translocators

Group translocation involves a combined chemical and vectorial reaction where the transported substrate is modified during the transport process. This can be in a tightly coupled process where transport can not occur at an appreciable rate without substrate modification, or in a more loosely coupled process where transport can occur without derivatization, but the normal process involves coupling. Such processes can involve sugar phosphorylation using phosphoenolpyruvate (PEP) mediated by the phosphotransferase system (PTS; 4.A), nucleoside phosphorylation using ATP as the phosphoryl donor (PnuC; 4.B), or carboxylic acid thioesterification using Coenzyme A as the derivatizing agent (FAT; 4.C).
Examples include:
4.A Phosphotransfer-driven Group Translocators.
4.B The Nicotinamide Ribonucleoside Uptake Transporters.
4.C The Acyl CoA Ligase-Coupled Transporters.
4.D Polysaccharide Synthase/Exporters
4.E Vacuolar Polyphosphate Polymerase Group Translocator
4.F: Choline/EthanolaminePhosphotransferase 1 (CEPT1)
4.G: Integral Membrane Protease Peptide Release (IMP-PR Translocators)

4.A  Phosphotransfer-driven Group Translocators
4.B  Nicotinamide ribonucleoside uptake transporters
4.C  Acyl CoA ligase-coupled transporters
4.D  Polysaccharide Synthase/Exporters